MNXR194420: reaction in the MetaNetX namespace

Reaction: a 5'-end phospho-adenosine in mRNA (MNXM1091136) + N(2),N(2),N(7)-trimethyl-GDP (MNXM1119498) = a 5'-end (N(2),N(2),N(7)-trimethyl 5'-triphosphoguanosine)-adenosine in mRNA (MNXM1135022) + H2O (WATER)
Not balanced or not checked.

The same reaction in each source database:
- Rhea 65368: a 5'-end (N(2),N(2),N(7)-trimethyl 5'-triphosphoguanosine)-adenosine in mRNA + H2O = a 5'-end phospho-adenosine in mRNA + N(2),N(2),N(7)-trimethyl-GDP + 2 H(+)
